Automatic matches of the figure's words to Homo sapiens gene names (unchecked): LBP, CD14, TRAF3, TBK1, IRF7, TLR4, TIRAP, MYD88, IRAK4, IRAK2, TRAF6, TAB1

Caption: Simplified unscaled representation of MD‐2/TLR4 complex signaling induced by extracellular LPS. LBP extracts a single molecule of LPS from the micelle to deliver it to the MD2/TLR4 complex via CD14. The interaction with LPS results in the dimerization of the receptor, thereby activating two distinct signal transmission pathways. The first is the “Myddosome,” also known as the MyD88‐dependent pathway, which occurs at the cell surface. The second is the “Triffosome,” or TRIF‐dependent pathway, which originates from the endosome. Abbreviations: LPS, Lipopolysaccharide; LBP, Lipid binding protein; CD14, Cluster of differentiation 14; TLR4, Toll‐like receptor 4; MD‐2, Myeloid differentiation factor‐2; MyD88, Myeloid differentiation primary response 88; TRIF, Toll/IL‐1R domain‐containing adaptor‐inducing IFN‐β; TIRAP, TIR‐domain‐containing adapter protein; IRAK, IL‐1 receptor‐associated kinase; TRAF, TNF receptor‐associated factor; TAB1, TAK1‐binding protein; TANK1, TRAF family member associated NF‐κB activator1; TBK1, TANK‐binding kinase 1; TPL, Tumor progression locus 2; AP1, Activator protein 1; MKK, Mitogen‐activated protein kinase; TRAM, TRIF‐related adaptor molecule; IκB, NF‐κB inhibitor; NF‐κB, Nuclear factor kappa‐light‐chain‐enhancer of activated B cells; JNK, C‐Jun N‐terminal kinase; RIP1, Receptor‐interacting protein; IKK, IKβ kinase; IRF7, IFN‐regulatory factor 7; ERK, Extracellular signal‐regulated kinase; Ub, Ubiquitination; P, Phosphate
Paper: Beyond the Toll‐Like Receptor 4. Structure‐Dependent Lipopolysaccharide Recognition Systems: How far are we?. Stefania De Chiara, et al. ChemMedChem. 2025 Jan 15;20(6). PMC11911305, F2
Pathway figure: Simplified unscaled representation of MD‐2/TLR4 complex signaling induced by extracellular LPS
